Organism: Arabidopsis thaliana
Source: PlantGSEA

Genes (38):
LIG1, DPB2, POLA3, ICU2, RPA32B, NF-YC10, POLA2, AT1G49250, RPA1A, EMB2813, AT3G18580, EMB1968, AT5G63960, emb2411, POLD3, MCM4, AT5G26680, AT2G39440, TIL2, PRL, MCM2, POLD4, AT2G25100, MCM5, RFC2,
AT1G10590, RFC3, AT4G20325, POLD2, RFC1, PCNA1, RPA2, TIL1, MCM3, EMB2775, MCM6, PCNA2, AT4G19130

Gene list: KEGG_DNA_REPLICATION
DNA replication
Collection: other
